ErbB signaling pathway
New targets for therapy in breast cancer: Small molecule tyrosine kinase inhibitors. Nancy U Lin, et al. Breast Cancer Res. 2004;6(5):204-210. PMC549180, F2

The ErbB signaling pathway. Ligand binding induces dimerization, leading to activation of the intracellular tyrosine kinase. Upon auto-phosphorylation and cross-phosphorylation of the receptor complex, key downstream effectors are recruited. FasL, Fas ligand; FKHR, forkhead in rhabdomyosarcoma; Grb, growth factor receptor-bound protein; GSK, glycogen synthase kinase; MAPK, mitogen-activated protein kinase; MEK, MAPK kinase; mTOR, molecular target of rapamycin; PI3K, phosphatidylinositol 3-kinase; PTEN, phosphatase and tensin homolog deleted on chromosome 10; SOS, son-of-sevenless guanine nucleotide exchange factor.

Candidate Homo sapiens genes, from OCR of the figure and alias matching: SHE, GRB2, PTEN, BAD, MTOR, CCND1
Candidate Mus musculus genes, from OCR of the figure and alias matching: She, ras, Grb2, Pten, Bad, Mtor, Ccnd1, Fasl
